Chenodeoxycholic Acid
Danio rerio, Comparative Toxicogenomics Database, MeSH D002635

Effects on cell and tissue processes:
- [Cadmium affects metabolic process] which results in decreased abundance of Chenodeoxycholic Acid, in Intestines (PMID 39288879)
- [[Cadmium co-treated with [Polypropylenes results in increased abundance of Microplastics]] affects metabolic process] which results in decreased abundance of Chenodeoxycholic Acid, in Intestines (PMID 39288879)
- [[Cadmium co-treated with [Polyvinyl Chloride results in increased abundance of Microplastics]] affects metabolic process] which results in decreased abundance of Chenodeoxycholic Acid, in Intestines (PMID 39288879)
- [[Polyvinyl Chloride results in increased abundance of Microplastics] which affects metabolic process] which results in decreased abundance of Chenodeoxycholic Acid, in Intestines (PMID 39288879)
